# SOX17/POU5F1
Type: complex
Organism: Homo sapiens
Identifier: SIGNOR-C451
Members: POU5F1, SOX17

Targets:
- SOX17/POU5F1 (complex) increases the expression of BMP7 by transcriptional regulation. PMID 31583686
- SOX17/POU5F1 (complex) increases the expression of DPPA4 by transcriptional regulation. PMID 31583686
- SOX17/POU5F1 (complex) increases the expression of IGF1 by transcriptional regulation. PMID 31583686
- SOX17/POU5F1 (complex) increases the expression of LIN28A by transcriptional regulation. PMID 31583686
- SOX17/POU5F1 (complex) increases the expression of MYCN by transcriptional regulation. PMID 31583686
- SOX17/POU5F1 (complex) increases the expression of NANOG by transcriptional regulation. PMID 31583686
- SOX17/POU5F1 (complex) increases the expression of NANOS3 by transcriptional regulation. PMID 31583686
- SOX17/POU5F1 (complex) increases the expression of OTX2 by transcriptional regulation. PMID 31583686
- SOX17/POU5F1 (complex) increases the expression of PIM2 by transcriptional regulation. PMID 31583686
- SOX17/POU5F1 (complex) increases the expression of PRDM1 by transcriptional regulation. PMID 31583686
- SOX17/POU5F1 (complex) increases the expression of PRDM14 by transcriptional regulation. PMID 31583686
- SOX17/POU5F1 (complex) increases the expression of TDGF1 by transcriptional regulation. PMID 31583686
- SOX17/POU5F1 (complex) increases the expression of TFAP2C by transcriptional regulation. PMID 31583686
- SOX17/POU5F1 (complex) increases the expression of TRIM71 by transcriptional regulation. PMID 31583686